Uncharacterized aminotransferase yfbQ (yfbQ, PA2828)

Organism: Pseudomonas aeruginosa PAO1
Location: Cytoplasm
General function: Involved in 1-aminocyclopropane-1-carboxylate synthase activity
Specific function: Specific function unknown

Pathways:
Alanine, aspartate and glutamate metabolism (pae00250); Metabolic pathways (pae01100); Valine, leucine and isoleucine biosynthesis (pae00290)

Metabolites:
a-Ketoisovaleric acid; alpha-Ketoglutarate; alpha-Ketoisovaleric acid; L-Alanine; L-Glutamate; L-Valine; Oxoglutaric acid; Pyruvic acid

Gene Ontology:
Function: 1-aminocyclopropane-1-carboxylate synthase activity; binding; carbon-sulfur lyase activity; catalytic activity; cofactor binding; lyase activity; pyridoxal phosphate binding; transferase activity; transferase activity, transferring nitrogenous groups
Process: biosynthetic process; metabolic process